Plant Extracts (part 5 of 21)
Homo sapiens, Comparative Toxicogenomics Database, MeSH D010936

- [Plant Extracts co-treated with Resveratrol] results in increased expression of CUL5 mRNA (PMID 23557933)
- [Plant Extracts co-treated with Resveratrol] results in increased expression of CWC25 mRNA (PMID 23557933)
- [Plant Extracts co-treated with Resveratrol] results in increased expression of CWF19L1 mRNA (PMID 23557933)
- [Plant Extracts co-treated with Resveratrol] results in increased expression of CWF19L2 mRNA (PMID 23557933)
- [Plant Extracts co-treated with Resveratrol] results in decreased expression of CX3CL1 mRNA (PMID 23557933)
- [Plant Extracts results in increased abundance of Cannabinoids] inhibits the reaction [TNF protein results in increased expression of CX3CL1 mRNA] (PMID 31250491)
- [Plant Extracts results in increased abundance of Cannabinoids] inhibits the reaction [TNF protein results in increased expression of CXCL1 mRNA] (PMID 31250491)
- [Plant Extracts results in increased abundance of Cannabinoids] inhibits the reaction [TNF protein results in increased expression of CXCL10 mRNA] (PMID 31250491)
- [Plant Extracts results in increased abundance of Cannabinoids] inhibits the reaction [TNF protein results in increased expression of CXCL11 mRNA] (PMID 31250491)
- [Plant Extracts co-treated with Resveratrol] results in decreased expression of CXCL12 mRNA (PMID 23557933)
- [Plant Extracts co-treated with Resveratrol] results in decreased expression of CXCL2 mRNA (PMID 23557933)
- [Plant Extracts results in increased abundance of Cannabinoids] inhibits the reaction [TNF protein results in increased expression of CXCL2 mRNA] (PMID 31250491)
- [Plant Extracts results in increased abundance of Cannabinoids] inhibits the reaction [TNF protein results in increased expression of CXCL3 mRNA] (PMID 31250491)
- [Plant Extracts results in increased abundance of Cannabinoids] inhibits the reaction [TNF protein results in increased expression of CXCL5 mRNA] (PMID 31250491)
- [Plant Extracts co-treated with Resveratrol] results in decreased expression of CXCL6 mRNA (PMID 23557933)
- [Plant Extracts results in increased abundance of Cannabinoids] inhibits the reaction [TNF protein results in increased expression of CXCL6 mRNA] (PMID 31250491)
- [Plant Extracts co-treated with Resveratrol] results in decreased expression of CXCL8 mRNA (PMID 23557933)
- Plant Extracts inhibits the reaction [Lipopolysaccharides results in increased expression of CXCL8 mRNA] (PMID 37664926)
- Plant Extracts inhibits the reaction [Oxygen deficiency results in increased expression of CXCL8 mRNA] (PMID 23452621)
- Plant Extracts inhibits the reaction [[Tetradecanoylphorbol Acetate co-treated with Calcimycin] results in increased expression of CXCL8 mRNA] (PMID 19118619, 19665545)
- Plant Extracts inhibits the reaction [[Tetradecanoylphorbol Acetate co-treated with Calcimycin] results in increased secretion of CXCL8 protein] (PMID 19118619, 19665545)
- Plant Extracts inhibits the reaction [TNF protein results in decreased expression of CXCL8 mRNA] (PMID 25449198)
- [Plant Extracts results in increased abundance of Cannabinoids] inhibits the reaction [TNF protein results in increased expression of CXCL8 mRNA] (PMID 31250491)
- [Plant Extracts results in increased abundance of Cannabinoids] inhibits the reaction [TNF protein results in increased secretion of CXCL8 protein] (PMID 31250491)
- [Plant Extracts results in increased abundance of Cannabinoids] inhibits the reaction [TNF protein results in increased expression of CXCL9 mRNA] (PMID 31250491)
- [Plant Extracts results in increased abundance of Cannabinoids] inhibits the reaction [TNF protein results in decreased expression of CXCR2 mRNA] (PMID 31250491)
- [Plant Extracts co-treated with Resveratrol] results in decreased expression of CXCR3 mRNA (PMID 23557933)
- [Plant Extracts co-treated with Resveratrol] results in increased expression of CYB5B mRNA (PMID 23557933)
- [Plant Extracts co-treated with Resveratrol] results in increased expression of CYB5RL mRNA (PMID 23557933)
- Plant Extracts inhibits the reaction [Hydrogen Peroxide results in increased expression of CYBA mRNA] (PMID 25305479)
- Plant Extracts inhibits the reaction [Hydrogen Peroxide results in increased expression of CYBA protein] (PMID 25305479)
- [Plant Extracts co-treated with Resveratrol] results in increased expression of CYBB mRNA (PMID 23557933)
- Plant Extracts inhibits the reaction [TNFSF10 protein affects the localization of CYCS protein] (PMID 20971099)
- [Plant Extracts co-treated with Resveratrol] results in increased expression of CYFIP1 mRNA (PMID 23557933)
- [Plant Extracts co-treated with Resveratrol] results in decreased expression of CYLC1 mRNA (PMID 23557933)
- [Plant Extracts co-treated with Resveratrol] results in increased expression of CYORF15A mRNA (PMID 23557933)
- [Plant Extracts co-treated with Resveratrol] results in decreased expression of CYP17A1 mRNA (PMID 23557933)
- 3',4'-dimethoxyflavone inhibits the reaction [Plant Extracts results in increased expression of CYP1A1 mRNA] (PMID 19794518)
- [Plant Extracts co-treated with Resveratrol] results in decreased expression of CYP1A1 mRNA (PMID 23557933)
- Plant Extracts inhibits the reaction [Benzo(a)pyrene results in increased activity of CYP1A1 protein] (PMID 21329749)
- Plant Extracts inhibits the reaction [DNMT1 protein binds to CYP1A1 promoter] (PMID 32986415)
- Plant Extracts inhibits the reaction [Estradiol promotes the reaction [DNMT1 protein binds to CYP1A1 promoter]] (PMID 32986415)
- Plant Extracts inhibits the reaction [Estradiol results in decreased expression of CYP1A1 mRNA] (PMID 32986415)
- Plant Extracts inhibits the reaction [Tetrachlorodibenzodioxin results in increased activity of CYP1A1 protein] (PMID 17177569)
- Plant Extracts inhibits the reaction [Tetrachlorodibenzodioxin results in increased expression of CYP1A1 mRNA] (PMID 11064004, 17177569)
- Plant Extracts inhibits the reaction [Tetrachlorodibenzodioxin results in increased expression of CYP1A1 protein] (PMID 17177569)
- [Plant Extracts co-treated with Resveratrol] results in decreased expression of CYP1A2 mRNA (PMID 23557933)
- Plant Extracts inhibits the reaction [Tetrachlorodibenzodioxin results in increased expression of CYP1A2 mRNA] (PMID 11064004)
- 3',4'-dimethoxyflavone inhibits the reaction [Plant Extracts results in increased expression of CYP1B1 mRNA] (PMID 19794518)
- Plant Extracts inhibits the reaction [[TNF protein co-treated with IFNG protein] results in increased expression of CYP1B1 mRNA] (PMID 26134484)
- Plant Extracts promotes the reaction [[TNF protein co-treated with IFNG protein] results in increased expression of CYP1B1 mRNA] (PMID 26134484)
- [Plant Extracts co-treated with Resveratrol] results in decreased expression of CYP21A2 mRNA (PMID 23557933)
- [Plant Extracts co-treated with Resveratrol] results in decreased expression of CYP26A1 mRNA (PMID 23557933)
- [Plant Extracts co-treated with Resveratrol] results in decreased expression of CYP2A13 mRNA (PMID 23557933)
- [Plant Extracts co-treated with Resveratrol] results in decreased expression of CYP2C18 mRNA (PMID 23557933)
- [Plant Extracts co-treated with Resveratrol] results in decreased expression of CYP2C9 mRNA (PMID 23557933)
- Plant Extracts inhibits the reaction [CYP2D6 protein affects the metabolism of Dextromethorphan] (PMID 15930738)
- [Plant Extracts results in increased abundance of Polyphenols] inhibits the reaction [Ethanol results in increased expression of CYP2E1 protein] (PMID 19778255)
- [Plant Extracts co-treated with Resveratrol] results in increased expression of CYP2R1 mRNA (PMID 23557933)
- NR1I2 protein affects the reaction [Plant Extracts results in increased expression of CYP3A4 mRNA] (PMID 12695340)
- Plant Extracts inhibits the reaction [Calcitriol results in increased expression of CYP3A4 protein] (PMID 29782822)
- [Plant Extracts co-treated with Resveratrol] results in decreased expression of CYP4B1 mRNA (PMID 23557933)
- [Plant Extracts co-treated with Resveratrol] results in increased expression of CYP51A1 mRNA (PMID 23557933)
- Plant Extracts affects the reaction [Lipopolysaccharides affects the expression of CYP7B1 mRNA] (PMID 28070326)
- [Plant Extracts co-treated with Resveratrol] results in increased expression of CYREN mRNA (PMID 23557933)
- [Plant Extracts co-treated with Resveratrol] results in increased expression of CYSLTR2 mRNA (PMID 23557933)
- [Plant Extracts co-treated with Resveratrol] results in decreased expression of CYSRT1 mRNA (PMID 23557933)
- [Plant Extracts co-treated with Resveratrol] results in increased expression of CZIB mRNA (PMID 23557933)
- [Plant Extracts co-treated with Resveratrol] results in decreased expression of DAB1 mRNA (PMID 23557933)
- [Plant Extracts co-treated with Resveratrol] results in increased expression of DAB1 mRNA (PMID 23557933)
- [Plant Extracts co-treated with Resveratrol] results in decreased expression of DACT2 mRNA (PMID 23557933)
- [Plant Extracts co-treated with Resveratrol] results in decreased expression of DACT3 mRNA (PMID 23557933)
- [Plant Extracts co-treated with Resveratrol] results in decreased expression of DAO mRNA (PMID 23557933)
- [Plant Extracts co-treated with Resveratrol] results in decreased expression of DAPL1 mRNA (PMID 23557933)
- [Plant Extracts co-treated with Resveratrol] results in increased expression of DARS1 mRNA (PMID 23557933)
- [Plant Extracts co-treated with Resveratrol] results in decreased expression of DBF4B mRNA (PMID 23557933)
- [Plant Extracts co-treated with Resveratrol] results in decreased expression of DBH mRNA (PMID 23557933)
- [Plant Extracts co-treated with Resveratrol] results in increased expression of DBR1 mRNA (PMID 23557933)
- [Plant Extracts co-treated with Resveratrol] results in decreased expression of DCAF12L1 mRNA (PMID 23557933)
- [Plant Extracts co-treated with Resveratrol] results in decreased expression of DCD mRNA (PMID 23557933)
- [Plant Extracts co-treated with Resveratrol] results in decreased expression of DCLK1 mRNA (PMID 23557933)
- [Plant Extracts co-treated with Resveratrol] results in increased expression of DCP2 mRNA (PMID 23557933)
- [Plant Extracts co-treated with Resveratrol] results in increased expression of DCPH1 mRNA (PMID 23557933)
- [Plant Extracts co-treated with Resveratrol] results in decreased expression of DCST1 mRNA (PMID 23557933)
- [Plant Extracts co-treated with Resveratrol] results in increased expression of DCTN4 mRNA (PMID 23557933)
- [Plant Extracts co-treated with Resveratrol] results in increased expression of DCUN1D2 mRNA (PMID 23557933)
- [Plant Extracts co-treated with Resveratrol] results in increased expression of DCUN1D3 mRNA (PMID 23557933)
- [Plant Extracts co-treated with Resveratrol] results in increased expression of DCUN1D5 mRNA (PMID 23557933)
- [Plant Extracts co-treated with Resveratrol] results in decreased expression of DCXR mRNA (PMID 23557933)
- [Plant Extracts co-treated with Resveratrol] results in decreased expression of DDA1 mRNA (PMID 23557933)
- [Plant Extracts co-treated with Resveratrol] results in increased expression of DDB2 mRNA (PMID 23557933)
- [Plant Extracts co-treated with Resveratrol] results in increased expression of DDHD1 mRNA (PMID 23557933)
- Plant Extracts inhibits the reaction [1-Methyl-4-phenylpyridinium results in increased expression of DDIT3 mRNA] (PMID 17631803)
- [Plant Extracts co-treated with Resveratrol] results in decreased expression of DDN mRNA (PMID 23557933)
- [Plant Extracts co-treated with Resveratrol] results in decreased expression of DDR1 mRNA (PMID 23557933)
- [Plant Extracts co-treated with Resveratrol] results in increased expression of DDX1 mRNA (PMID 23557933)
- [Plant Extracts co-treated with Resveratrol] results in increased expression of DDX10 mRNA (PMID 23557933)
- [Plant Extracts co-treated with Resveratrol] results in increased expression of DDX19A mRNA (PMID 23557933)
- [Plant Extracts co-treated with Resveratrol] results in increased expression of DDX20 mRNA (PMID 23557933)
- [Plant Extracts co-treated with Resveratrol] results in increased expression of DDX21 mRNA (PMID 23557933)
- [Plant Extracts co-treated with Resveratrol] results in increased expression of DDX23 mRNA (PMID 23557933)
- [Plant Extracts co-treated with Resveratrol] results in increased expression of DDX27 mRNA (PMID 23557933)
- [Plant Extracts co-treated with Resveratrol] results in increased expression of DDX3X mRNA (PMID 23557933)
- [Plant Extracts co-treated with Resveratrol] results in increased expression of DDX42 mRNA (PMID 23557933)
- [Plant Extracts co-treated with Resveratrol] results in increased expression of DDX46 mRNA (PMID 23557933)
- [Plant Extracts co-treated with Resveratrol] results in decreased expression of DDX53 mRNA (PMID 23557933)
- [Plant Extracts co-treated with Resveratrol] results in decreased expression of DDX54 mRNA (PMID 23557933)
- [Plant Extracts co-treated with Resveratrol] results in increased expression of DDX55 mRNA (PMID 23557933)
- [Plant Extracts co-treated with Resveratrol] results in increased expression of DDX60 mRNA (PMID 23557933)
- [Plant Extracts co-treated with Resveratrol] results in increased expression of DECR1 mRNA (PMID 23557933)
- [Plant Extracts co-treated with Resveratrol] results in decreased expression of DEFA5 mRNA (PMID 23557933)
- [Plant Extracts co-treated with Resveratrol] results in decreased expression of DEFB108B mRNA (PMID 23557933)
- [Plant Extracts co-treated with Resveratrol] results in decreased expression of DEFB113 mRNA (PMID 23557933)
- [Plant Extracts co-treated with Resveratrol] results in decreased expression of DEFB123 mRNA (PMID 23557933)
- [Plant Extracts co-treated with Resveratrol] results in decreased expression of DEFB125 mRNA (PMID 23557933)
- [Plant Extracts co-treated with Resveratrol] results in decreased expression of DEFB132 mRNA (PMID 23557933)
- [Plant Extracts co-treated with Resveratrol] results in decreased expression of DEFB136 mRNA (PMID 23557933)
- [Plant Extracts co-treated with Resveratrol] results in increased expression of DEFB136 mRNA (PMID 23557933)
- [Plant Extracts co-treated with Resveratrol] results in increased expression of DEGS1 mRNA (PMID 23557933)
- [Plant Extracts co-treated with Resveratrol] results in decreased expression of DEGS2 mRNA (PMID 23557933)
- [Plant Extracts co-treated with Resveratrol] results in increased expression of DENND10 mRNA (PMID 23557933)
- [Plant Extracts co-treated with Resveratrol] results in increased expression of DENND11 mRNA (PMID 23557933)
- [Plant Extracts co-treated with Resveratrol] results in decreased expression of DENND2C mRNA (PMID 23557933)
- [Plant Extracts co-treated with Resveratrol] results in increased expression of DENND3 mRNA (PMID 23557933)
- [Plant Extracts co-treated with Resveratrol] results in increased expression of DERA mRNA (PMID 23557933)
- [Plant Extracts co-treated with Resveratrol] results in decreased expression of DES mRNA (PMID 23557933)
- [Plant Extracts co-treated with Resveratrol] results in decreased expression of DESI1 mRNA (PMID 23557933)
- [Plant Extracts co-treated with Resveratrol] results in decreased expression of DGAT2L6 mRNA (PMID 23557933)
- [Plant Extracts co-treated with Resveratrol] results in increased expression of DGKE mRNA (PMID 23557933)
- [Plant Extracts co-treated with Resveratrol] results in increased expression of DGKH mRNA (PMID 23557933)
- [Plant Extracts co-treated with Resveratrol] results in decreased expression of DGKZ mRNA (PMID 23557933)
- [Plant Extracts co-treated with Resveratrol] results in increased expression of DHODH mRNA (PMID 23557933)
- [Plant Extracts co-treated with Resveratrol] results in increased expression of DHX15 mRNA (PMID 23557933)
- [Plant Extracts co-treated with Resveratrol] results in increased expression of DHX32 mRNA (PMID 23557933)
- [Plant Extracts co-treated with Resveratrol] results in increased expression of DHX33 mRNA (PMID 23557933)
- [Plant Extracts co-treated with Resveratrol] results in increased expression of DHX35 mRNA (PMID 23557933)
- [Plant Extracts co-treated with Resveratrol] results in increased expression of DHX36 mRNA (PMID 23557933)
- [Plant Extracts co-treated with Resveratrol] results in increased expression of DHX38 mRNA (PMID 23557933)
- [Plant Extracts co-treated with Resveratrol] results in increased expression of DHX57 mRNA (PMID 23557933)
- [Plant Extracts co-treated with Resveratrol] results in increased expression of DHX9 mRNA (PMID 23557933)
- [Plant Extracts co-treated with Resveratrol] results in increased expression of DIAPH2 mRNA (PMID 23557933)
- [Plant Extracts co-treated with Resveratrol] results in increased expression of DIAPH2-AS1 mRNA (PMID 23557933)
- [Plant Extracts co-treated with Resveratrol] results in increased expression of DICER1 mRNA (PMID 23557933)
- [Plant Extracts co-treated with Resveratrol] results in increased expression of DIMT1L mRNA (PMID 23557933)
- [Plant Extracts co-treated with Resveratrol] results in decreased expression of DIO3 mRNA (PMID 23557933)
- [Plant Extracts co-treated with Resveratrol] results in increased expression of DIP2B mRNA (PMID 23557933)
- [Plant Extracts co-treated with Resveratrol] results in decreased expression of DIP2C-AS1 mRNA (PMID 23557933)
- [Plant Extracts co-treated with Resveratrol] results in decreased expression of DIPK1C mRNA (PMID 23557933)
- [Plant Extracts co-treated with Resveratrol] results in increased expression of DIPK2A mRNA (PMID 23557933)
- [Plant Extracts co-treated with Resveratrol] results in decreased expression of DIRAS2 mRNA (PMID 23557933)
- [Plant Extracts co-treated with Resveratrol] results in decreased expression of DIRC1 mRNA (PMID 23557933)
- [Plant Extracts co-treated with Resveratrol] results in increased expression of DIS3 mRNA (PMID 23557933)
- [Plant Extracts co-treated with Resveratrol] results in increased expression of DIS3L mRNA (PMID 23557933)
- [Plant Extracts co-treated with Resveratrol] results in decreased expression of DISP2 mRNA (PMID 23557933)
- [Plant Extracts co-treated with Resveratrol] results in increased expression of DKC1 mRNA (PMID 23557933)
- Plant Extracts affects the reaction [Lipopolysaccharides affects the expression of DKK2 mRNA] (PMID 28070326)
- [Plant Extracts co-treated with Resveratrol] results in increased expression of DKK3 mRNA (PMID 23557933)
- [Plant Extracts co-treated with Resveratrol] results in increased expression of DLD mRNA (PMID 23557933)
- [Plant Extracts co-treated with Resveratrol] results in decreased expression of DLGAP4 mRNA (PMID 23557933)
- [Plant Extracts co-treated with Resveratrol] results in decreased expression of DLK1 mRNA (PMID 23557933)
- [Plant Extracts co-treated with Resveratrol] results in decreased expression of DLK2 mRNA (PMID 23557933)
- [Plant Extracts co-treated with Resveratrol] results in decreased expression of DLL3 mRNA (PMID 23557933)
- [Plant Extracts co-treated with Resveratrol] results in decreased expression of DLL4 mRNA (PMID 23557933)
- [Plant Extracts co-treated with Resveratrol] results in decreased expression of DLSTP1 mRNA (PMID 23557933)
- [Plant Extracts co-treated with Resveratrol] results in increased expression of DLSTP1 mRNA (PMID 23557933)
- [Plant Extracts co-treated with Resveratrol] results in decreased expression of DLX1 mRNA (PMID 23557933)
- [Plant Extracts co-treated with Resveratrol] results in decreased expression of DLX2 mRNA (PMID 23557933)
- [Plant Extracts co-treated with Resveratrol] results in decreased expression of DLX3 mRNA (PMID 23557933)
- [Plant Extracts co-treated with Resveratrol] results in decreased expression of DLX4 mRNA (PMID 23557933)
- [Plant Extracts co-treated with Resveratrol] results in decreased expression of DLX6 mRNA (PMID 23557933)
- [Plant Extracts co-treated with Resveratrol] results in decreased expression of DMAC1 mRNA (PMID 23557933)
- [Plant Extracts co-treated with Resveratrol] results in increased expression of DMAC1 mRNA (PMID 23557933)
- [Plant Extracts co-treated with Resveratrol] results in decreased expression of DMBT1 mRNA (PMID 23557933)
- [Plant Extracts co-treated with Resveratrol] results in decreased expression of DMBT1L1 mRNA (PMID 23557933)
- [Plant Extracts co-treated with Resveratrol] results in decreased expression of DMBX1 mRNA (PMID 23557933)
- [Plant Extracts co-treated with Resveratrol] results in decreased expression of DMKN mRNA (PMID 23557933)
- [Plant Extracts co-treated with Resveratrol] results in decreased expression of DMRTC1 mRNA (PMID 23557933)
- [Plant Extracts co-treated with Resveratrol] results in decreased expression of DMRTC2 mRNA (PMID 23557933)
- [Plant Extracts co-treated with Resveratrol] results in increased expression of DMTF1 mRNA (PMID 23557933)
- [Plant Extracts co-treated with Resveratrol] results in increased expression of DMXL1 mRNA (PMID 23557933)
- [Plant Extracts co-treated with Resveratrol] results in increased expression of DMXL2 mRNA (PMID 23557933)
- [Plant Extracts co-treated with Resveratrol] results in decreased expression of DNAAF3 mRNA (PMID 23557933)
- [Plant Extracts co-treated with Resveratrol] results in increased expression of DNAAF9 mRNA (PMID 23557933)
- [Plant Extracts co-treated with Resveratrol] results in increased expression of DNAJA2 mRNA (PMID 23557933)
- [Plant Extracts co-treated with Resveratrol] results in decreased expression of DNAJB13 mRNA (PMID 23557933)
- [Plant Extracts co-treated with Resveratrol] results in increased expression of DNAJB14 mRNA (PMID 23557933)
- [Plant Extracts co-treated with Resveratrol] results in decreased expression of DNAJB3 mRNA (PMID 23557933)
- [Plant Extracts co-treated with Resveratrol] results in increased expression of DNAJC10 mRNA (PMID 23557933)
- [Plant Extracts co-treated with Resveratrol] results in increased expression of DNAJC16 mRNA (PMID 23557933)
- [Plant Extracts co-treated with Resveratrol] results in increased expression of DNAJC18 mRNA (PMID 23557933)
- [Plant Extracts co-treated with Resveratrol] results in increased expression of DNAJC21 mRNA (PMID 23557933)
- [Plant Extracts co-treated with Resveratrol] results in increased expression of DNAJC3 mRNA (PMID 23557933)
- [Plant Extracts co-treated with Resveratrol] results in decreased expression of DNAJC4 mRNA (PMID 23557933)
- [Plant Extracts co-treated with Resveratrol] results in increased expression of DNAJC7 mRNA (PMID 23557933)
- [Plant Extracts co-treated with Resveratrol] results in increased expression of DNAJC8 mRNA (PMID 23557933)
- [Plant Extracts co-treated with Resveratrol] results in increased expression of DNAL1 mRNA (PMID 23557933)
- [Plant Extracts co-treated with Resveratrol] results in decreased expression of DND1 mRNA (PMID 23557933)
- [Plant Extracts co-treated with Resveratrol] results in increased expression of DNM1L mRNA (PMID 23557933)
- [Plant Extracts co-treated with Resveratrol] results in increased expression of DNMT1 mRNA (PMID 23557933)
- [Plant Extracts co-treated with Resveratrol] results in decreased expression of DOC2A mRNA (PMID 23557933)
- [Plant Extracts co-treated with Resveratrol] results in increased expression of DOCK4 mRNA (PMID 23557933)
- [Plant Extracts co-treated with Resveratrol] results in increased expression of DOCK8 mRNA (PMID 23557933)
- [Plant Extracts co-treated with Resveratrol] results in increased expression of DOP1A mRNA (PMID 23557933)
- [Plant Extracts co-treated with Resveratrol] results in decreased expression of DPP6 mRNA (PMID 23557933)
- [Plant Extracts co-treated with Resveratrol] results in increased expression of DPP8 mRNA (PMID 23557933)
- [Plant Extracts co-treated with Resveratrol] results in decreased expression of DPPA3P2 mRNA (PMID 23557933)
- [Plant Extracts co-treated with Resveratrol] results in increased expression of DPY19L2P2 mRNA (PMID 23557933)
- [Plant Extracts co-treated with Resveratrol] results in increased expression of DPY19L3 mRNA (PMID 23557933)
- [Plant Extracts co-treated with Resveratrol] results in increased expression of DPYD mRNA (PMID 23557933)
- [Plant Extracts co-treated with Resveratrol] results in increased expression of DPYSL2 mRNA (PMID 23557933)
- [Plant Extracts co-treated with Resveratrol] results in decreased expression of DRAXIN mRNA (PMID 23557933)
- [Plant Extracts co-treated with Resveratrol] results in decreased expression of DRC8 mRNA (PMID 23557933)
- [Plant Extracts co-treated with Resveratrol] results in decreased expression of DRD1 mRNA (PMID 23557933)
- [Plant Extracts co-treated with Resveratrol] results in decreased expression of DRD2 mRNA (PMID 23557933)
- [Plant Extracts co-treated with Resveratrol] results in decreased expression of DRD4 mRNA (PMID 23557933)
- [Plant Extracts co-treated with Resveratrol] results in decreased expression of DRD5 mRNA (PMID 23557933)
- [Plant Extracts co-treated with Resveratrol] results in increased expression of DROSHA mRNA (PMID 23557933)
- [Plant Extracts co-treated with Resveratrol] results in decreased expression of DSCR10 mRNA (PMID 23557933)
- [Plant Extracts co-treated with Resveratrol] results in increased expression of DSCR10 mRNA (PMID 23557933)
- [Plant Extracts co-treated with Resveratrol] results in increased expression of DSN1 mRNA (PMID 23557933)
- [Plant Extracts co-treated with Resveratrol] results in increased expression of DST mRNA (PMID 23557933)
- [Plant Extracts co-treated with Resveratrol] results in increased expression of DSTNP2 mRNA (PMID 23557933)
- Plant Extracts affects the reaction [Lipopolysaccharides affects the expression of DTL mRNA] (PMID 28070326)
- [Plant Extracts co-treated with Resveratrol] results in decreased expression of DULLARD mRNA (PMID 23557933)
- [Plant Extracts co-treated with Resveratrol] results in decreased expression of DUOX1 mRNA (PMID 23557933)
- [Plant Extracts co-treated with Resveratrol] results in decreased expression of DUOXA1 mRNA (PMID 23557933)
- [Plant Extracts co-treated with Resveratrol] results in decreased expression of DUOXA2 mRNA (PMID 23557933)
- [Plant Extracts co-treated with Resveratrol] results in decreased expression of DUSP15 mRNA (PMID 23557933)
- [Plant Extracts co-treated with Resveratrol] results in increased expression of DUSP18 mRNA (PMID 23557933)
- [Plant Extracts co-treated with Resveratrol] results in decreased expression of DUSP21 mRNA (PMID 23557933)
- [Plant Extracts co-treated with Resveratrol] results in increased expression of DUT mRNA (PMID 23557933)
- [Plant Extracts co-treated with Resveratrol] results in decreased expression of DUX4 mRNA (PMID 23557933)
- [Plant Extracts co-treated with Resveratrol] results in decreased expression of DUXA mRNA (PMID 23557933)
- [Plant Extracts co-treated with Resveratrol] results in decreased expression of DVL1 mRNA (PMID 23557933)
- [Plant Extracts co-treated with Resveratrol] results in increased expression of DYNC1H1 mRNA (PMID 23557933)
- [Plant Extracts co-treated with Resveratrol] results in increased expression of DYNC2I1 mRNA (PMID 23557933)
- [Plant Extracts co-treated with Resveratrol] results in decreased expression of DYNLL1 mRNA (PMID 23557933)
- [Plant Extracts co-treated with Resveratrol] results in decreased expression of DYNLRB1 mRNA (PMID 23557933)
- [Plant Extracts co-treated with Resveratrol] results in increased expression of DYNLT2B mRNA (PMID 23557933)
- [Plant Extracts co-treated with Resveratrol] results in decreased expression of DYRK2 mRNA (PMID 23557933)
- [Plant Extracts co-treated with Resveratrol] results in increased expression of DYRK2 mRNA (PMID 23557933)
- [Plant Extracts co-treated with Resveratrol] results in decreased expression of DYRK3 mRNA (PMID 23557933)
- [Plant Extracts co-treated with Resveratrol] results in decreased expression of DZIP1 mRNA (PMID 23557933)
- [Plant Extracts co-treated with Resveratrol] results in decreased expression of DZIP1L mRNA (PMID 23557933)
- [Plant Extracts co-treated with Resveratrol] results in increased expression of E2F6 mRNA (PMID 23557933)
- [Plant Extracts co-treated with Resveratrol] results in decreased expression of EBF2 mRNA (PMID 23557933)
- [Plant Extracts co-treated with Resveratrol] results in decreased expression of EBF4 mRNA (PMID 23557933)
- [Plant Extracts co-treated with Resveratrol] results in increased expression of EBNA1BP2 mRNA (PMID 23557933)
- [Plant Extracts co-treated with Resveratrol] results in decreased expression of ECEL1 mRNA (PMID 23557933)
- [Plant Extracts co-treated with Resveratrol] results in decreased expression of ECEL1P2 mRNA (PMID 23557933)
- [Plant Extracts co-treated with Resveratrol] results in increased expression of ECPAS mRNA (PMID 23557933)
- Plant Extracts inhibits the reaction [Oxygen deficiency results in increased expression of EDARADD mRNA] (PMID 23452621)
- [Plant Extracts co-treated with Resveratrol] results in increased expression of EDEM2 mRNA (PMID 23557933)
- [Plant Extracts co-treated with Resveratrol] results in increased expression of EDEM3 mRNA (PMID 23557933)
- [Plant Extracts co-treated with Resveratrol] results in decreased expression of EDN2 mRNA (PMID 23557933)
- [Plant Extracts co-treated with Resveratrol] results in increased expression of EEA1 mRNA (PMID 23557933)
- [Plant Extracts co-treated with Resveratrol] results in increased expression of EED mRNA (PMID 23557933)
- [Plant Extracts co-treated with Resveratrol] results in increased expression of EEF1A1 mRNA (PMID 23557933)
- [Plant Extracts co-treated with Resveratrol] results in increased expression of EEF1AKMT2 mRNA (PMID 23557933)
- [Plant Extracts co-treated with Resveratrol] results in increased expression of EEIG2 mRNA (PMID 23557933)
- [Plant Extracts co-treated with Resveratrol] results in increased expression of EFCAB7 mRNA (PMID 23557933)
- [Plant Extracts co-treated with Resveratrol] results in decreased expression of EFCC1 mRNA (PMID 23557933)
